Pathway figure: Anti-tumor immune response through CTLA-4 and PD-1 pathway blockade, and T-cell signaling in the treatment of melanoma
Paper: Challenges in the delivery of therapies to melanoma brain metastases. Gautham Gampa, et al. Curr Pharmacol Rep. 2016 Dec;2(6):309-325. PMC5440090, F2
Automatic matches of the figure's words to Homo sapiens gene names (unchecked): MTCL1, CD28, APCS

Caption: Anti-tumor immune response through CTLA-4 and PD-1 pathway blockade, and T-cell signaling in the treatment of melanoma. Blocking CTLA-4 signaling and PD-1 signaling strengthens the activation of anti-tumor T-cell response leading to tumor elimination. The activated T-cells are able to gain entry into the brain (not shown in the figure) and act at the site of brain metastases.
